A KEGG ortholog group

Name of this ortholog: testis-specific basic protein Y 2
KEGG ortholog K26999
Symbol: BPY2

Genes in model organisms:
Homo sapiens (human): BPY2B, BPY2C, BPY2
